Curated chemical-gene interactions, Comparative Toxicogenomics Database
Organism: Rattus norvegicus

Interactions in context:
- the compound inhibits the reaction [Baclofen results in increased phosphorylation of MAPK1 protein] (PMID 24668805)
- the compound inhibits the reaction [Baclofen results in increased phosphorylation of MAPK3 protein] (PMID 24668805)

Compound: CGP 56999A (MeSH C102659)
